EC 4.2.3.147: pimaradiene synthase (BRENDA)
Reaction: (+)-copalyl diphosphate = pimara-8(14),15-diene + diphosphate
Class: Lyases > Carbon-oxygen lyases > Acting on phosphates
Synonyms: monofunctional pimaradiene synthase 1, PbmPIM1, PcmPIM1
KEGG pathways: Biosynthesis of secondary metabolites; Diterpenoid biosynthesis

Protein:
- Oryza sativa [Morrone 2008]
- TPS-mPim1 (M4HY08); Pinus banksiana [Hall 2013]
- TPS-mPim1 (M4HYC8); Pinus contorta [Hall 2013]

Natural substrates and products:
- (+)-copalyl diphosphate -> pimara-8(14),15-diene + diphosphate; Pinus banksiana [Hall 2013]
- (+)-copalyl diphosphate -> pimara-8(14),15-diene + diphosphate (the enzyme is involved in diterpene biosynthesis); Pinus contorta [Hall 2013]

Substrates and products:
- (+)-copalyl diphosphate -> aphidicol-15-ene + phosphate (product: products of mutant T696I are about 20% pimara-7,15-diene plus 80% aphidicol-15-ene, no product of wild-type); Oryza sativa [Morrone 2008]
- (+)-copalyl diphosphate -> pimara-7,15-diene + diphosphate (product: product of wild-type); Oryza sativa [Morrone 2008]
- (+)-copalyl diphosphate -> pimara-8(14),15-diene + diphosphate; Pinus contorta [Hall 2013]

Function:
- metabolism (the enzyme is involved in diterpene biosynthesis); Pinus contorta, Pinus banksiana [Hall 2013]

Variants:
- T696I (mutation leads to a dramatic increase in reaction complexity. Product outcome is shifted from the tricyclic pimara-7,15-diene to a rearranged tetracycle, aphidicol-15-ene. Products are about 20% pimara-7,15-diene plus 80% aphidicol-15-ene); Oryza sativa [Morrone 2008]

Names used:
- monofunctional pimaradiene synthase 1; Pinus contorta [Hall 2013]
- PbmPIM1; Pinus banksiana [Hall 2013]
- PcmPIM1; Pinus contorta [Hall 2013]

References:
[Hall 2013] Hall, D.; Zerbe, P.; Jancsik, S.; Quesada, A.; Dullat, H.; Madilao, L.; Yuen, M.; Bohlmann, J. Evolution of conifer diterpene synthases: diterpene resin acid biosynthesis in lodgepole pine and jack pine involves monofunctional and bifunctional diterpene synthases (2013), Plant Physiol., 161, 600-616.
[Morrone 2008] Morrone, D.; Xu, M.; Fulton, D.B.; Determan, M.K.; Peters, R.J. Increasing complexity of a diterpene synthase reaction with a single residue switch (2008), J. Am. Chem. Soc., 130, 5400-5401.